One subsystem of iECD_1391, a genome-scale metabolic model of Escherichia coli BL21(DE3): 19 reactions and 19 genes.

1. Aspartate kinase, EC 2.7.2.4
   L-Aspartate + ATP <=> 4-Phospho-L-aspartate + ADP  (cytosol)
   Genes: thrA [ECD_00002] or metL [ECD_03826] or lysC [ECD_03896]

2. Aspartate-semialdehyde dehydrogenase, EC 1.2.1.11
   L-Aspartate 4-semialdehyde + NADP+ + Phosphate <=> 4-Phospho-L-aspartate + H+ + NADPH  (cytosol)
   Genes: asd [ECD_03285]

3. L-allo-threonine dehydrogenase, EC 1.1.1.381
   L-Allo-threonine + NADP+ <=> L-2-Amino-3-oxobutanoate + H+ + NADPH  (cytosol)
   Genes: ydfG [ECD_01498]

4. L-2-amino-3-oxobutanoate decarboxylation (spontaneous), EC 1.1.1.381
   L-2-Amino-3-oxobutanoate + H+ => Aminoacetone + CO2  (cytosol)
   Genes: none (spontaneous)

5. Aminopropanol dehydrogenase reversible, EC 2.3.1.37, 1.1.1.75
   Aminoacetone + H+ + NADH <=> 1-Aminopropan-2-ol + NAD+  (cytosol)
   Genes: gldA [ECD_03831]

6. Homoserine dehydrogenase (NADPH), EC 1.1.1.3
   L-Homoserine + NADP+ <=> L-Aspartate 4-semialdehyde + H+ + NADPH  (cytosol)
   Genes: metL [ECD_03826] or thrA [ECD_00002]

7. Dihydrodipicolinate synthase
   L-Aspartate 4-semialdehyde + Pyruvate => 2,3-Dihydrodipicolinate + 2 H2O + H+  (cytosol)
   Genes: dapA [ECD_02370]

8. Dihydrodipicolinate reductase (NADPH), EC 1.3.1.26
   2,3-Dihydrodipicolinate + H+ + NADPH => NADP+ + 2,3,4,5-Tetrahydrodipicolinate  (cytosol)
   Genes: dapB [ECD_00035]

9. Tetrahydrodipicolinate succinylase, EC 2.3.1.117
   H2O + Succinyl-CoA + 2,3,4,5-Tetrahydrodipicolinate => CoA + N-Succinyl-2-L-amino-6-oxoheptanedioate  (cytosol)
   Genes: dapD [ECD_00164]

10. Succinyldiaminopimelate transaminase, EC 2.6.1.17
   2-Oxoglutarate + N-Succinyl-LL-2,6-diaminoheptanedioate <=> L-Glutamate + N-Succinyl-2-L-amino-6-oxoheptanedioate  (cytosol)
   Genes: argD [ECD_03210]

11. Homoserine kinase, EC 2.7.1.39
   ATP + L-Homoserine => ADP + H+ + O-Phospho-L-homoserine  (cytosol)
   Genes: thrB [ECD_00003]

12. Threonine synthase, EC 4.2.3.1
   H2O + O-Phospho-L-homoserine => Phosphate + L-Threonine  (cytosol)
   Genes: thrC [ECD_00004]

13. Threonine aldolase, EC 4.1.2.5, 4.1.2.48
   L-Threonine => Acetaldehyde + Glycine  (cytosol)
   Genes: glyA [ECD_02443] or ltaE [ECD_00875]

14. Phospho-L-threonine phosphatase (periplasmic), EC 3.1.3
   H2O + L-Threonine O-3-phosphate => Phosphate + L-Threonine  (periplasm)
   Genes: aphA [ECD_03927]

15. Succinyl-diaminopimelate desuccinylase, EC 3.5.1.18
   H2O + N-Succinyl-LL-2,6-diaminoheptanedioate => LL-2,6-Diaminoheptanedioate + Succinate  (cytosol)
   Genes: dapE [ECD_02363]

16. Diaminopimelate epimerase, EC 5.1.1.7
   LL-2,6-Diaminoheptanedioate <=> Meso-2,6-Diaminoheptanedioate  (cytosol)
   Genes: dapF [ECD_03685]

17. Diaminopimelate decarboxylase, EC 4.1.1.20
   Meso-2,6-Diaminoheptanedioate + H+ => CO2 + L-Lysine  (cytosol)
   Genes: lysA [ECD_02686]

18. Lysine decarboxylase, EC 4.1.1.18
   H+ + L-Lysine => 1,5-Diaminopentane + CO2  (cytosol)
   Genes: ldcC [ECD_00184]

19. L-allo-Threonine Aldolase
   L-Allo-threonine => Acetaldehyde + Glycine  (cytosol)
   Genes: glyA [ECD_02443] or ltaE [ECD_00875]

Subsystem: Threonine and Lysine Metabolism